pathway: Penicillin and cephalosporin biosynthesis

ModelSEED model template for human. Each reaction is followed by the functional roles that bring it into a model.

H2O + Cephalosporin C <=> Acetate + H+ + Deacetylcephalosporin C (rxn02196; conditional)
Carbamoylphosphate + Deacetylcephalosporin C <=> Phosphate + O-Carbamoyl-deacetylcephalosporin C (rxn03545; conditional)
O2 + 2-Oxoglutarate + O-Carbamoyl-deacetylcephalosporin C <=> CO2 + Succinate + 7a-Hydroxy-o-carbamoyl-deacetylcephalosporin C (rxn03614; gapfilling)
S-Adenosyl-L-methionine + 7a-Hydroxy-o-carbamoyl-deacetylcephalosporin C <=> S-Adenosyl-homocysteine + H+ + Cephamycin C (rxn03615; gapfilling)
2-Oxoglutarate + Cephalosporin C <=> D-Glutamate + 7-(5-Carboxyl-5-oxopentanyl)aminocephalosporinate (rxn02197; conditional)
H2O2 + 7-(5-Carboxyl-5-oxopentanyl)aminocephalosporinate <=> H2O + CO2 + 7-Glutarylaminocephalosporanate (rxn05111; gapfilling)
H2O + 7-Glutarylaminocephalosporanate <=> H+ + Glutarate + 7-ACA (rxn05112; conditional)
CoA + Cephalosporin C <=> Acetyl-CoA + Deacetylcephalosporin C (rxn02198; conditional)
H2O + 3 ATP + L-Cysteine + L-Valine + L-2-Aminoadipate <=> 3 PPi + 3 AMP + 3 H+ + ACV (rxn03326; conditional)
CO2 + Succinate + Deacetylcephalosporin C <=> O2 + 2-Oxoglutarate + DAOC (rxn03544; conditional)
H2O + O2 + Cephalosporin C <=> NH3 + H2O2 + 7-(5-Carboxyl-5-oxopentanyl)aminocephalosporinate (rxn05110; conditional)
H2O + Penam <=> Carboxylic acid + 6-Aminopenicillanate (rxn06112; conditional)
H2O + Penam <=> H+ + Penicilloic acid (rxn07099; conditional)
  requires: beta-lactamase (EC 3.5.2.6)